Regulator: PRPS2
Type: protein
Organism: Homo sapiens
Identifier: P11908
Protein name: Ribose-phosphate pyrophosphokinase 2

Targets:
PRPS2 up-regulates Nucleotide_synthesis (phenotype) (indirect). PMID 29074724
PRPS2 up-regulates the quantity of 5-phospho-α-D-ribose 1-diphosphate (small molecule) by chemical modification. PMID 16939420
PRPS2 down-regulates the quantity of D-ribofuranose 5-phosphate(2-) (small molecule) by chemical modification. PMID 16939420